Reaction: NADH [side 1] + ubiquinone-9 [side 2] = ubiquinol-6 [side 2] + NAD(+) [side 1]
Not balanced or not checked. Transport between compartments.

The same reaction in each source database:
- ModelSEED: NADH [inside] + Ubiquinone-9 [outside] = NAD [inside] + Ubiquinol-6 [outside]

Names: External NADH-ubiquinone oxidoreductase 1, mitochondrial; External NADH-ubiquinone oxidoreductase 1; NDH1

Source identifiers: ModelSEED rxn13037
MetaNetX MNXR142516
